UDP-3-O-[(3R)-3-hydroxy-13-methyltetradecanoyl]-alpha-D-glucosamine (cpd46159) in ModelSEED biochemistry

formula C30H52N3O18P2, charge -1, mass 804.698; SMILES CC(C)CCCCCCCCC[C@@H](O)CC(=O)O[C@@H]1[C@@H]([NH3+])[C@@H](OP(=O)([O-])OP(=O)([O-])OC[C@H]2O[C@@H](n3ccc(=O)[nH]c3=O)[C@H](O)[C@@H]2O)O[C@H](CO)[C@H]1O; InChIKey DLJOIIGYPBXJGA-XOQMSRBUSA-M

MetaCyc CPD-24234

Formed in:
- H2O + UDP-3-O-[(3R)-3-hydroxy-13-methyltetradecanoyl]-N-acetyl-alpha-D-glucosamine <=> Acetate + UDP-3-O-[(3R)-3-hydroxy-13-methyltetradecanoyl]-alpha-D-glucosamine (rxn60277)
Consumed in:
- UDP-3-O-[(3R)-3-hydroxy-13-methyltetradecanoyl]-alpha-D-glucosamine + a (3R)-3-hydroxy-15-methylhexanoyl-[acp] <=> ACP + UDP-2-N-[(3R)-3-hydroxy-15-methylhexadecanoyl]-3-O-[(3R)-3-hydroxy-13-methyltetradecanoyl]-alpha-D-glucosamine (rxn57668)